Organism: Staphylococcus aureus (strain MW2)

Member: tRNA (guanine-N(7)-)-methyltransferase, gene trmB (MW1691), UniProt Q8NW26, EC 2.1.1.33
  guanosine(46) in tRNA + S-adenosyl-L-methionine = N(7)-methylguanosine(46) in tRNA + S-adenosyl-L-homocysteine [RHEA:42708]
  Function: Catalyzes the formation of N(7)-methylguanine at position 46 (m7G46) in tRNA.
  Evidence for the pathway: by sequence model

Pathway: N(7)-methylguanine-tRNA biosynthesis (trna modification) in Staphylococcus aureus (strain MW2).
